One subsystem of hanpo-GEM, a genome-scale metabolic model of Ogataea polymorpha: 17 reactions and 19 genes.

1. hexokinase (D-fructose:ATP), EC 2.7.1.1
   ATP + D-fructose -> ADP + D-fructose 6-phosphate + H+  (cytoplasm)
   Genes: Hanpo2_51058 or Hanpo2_99403

2. glucose-6-phosphate isomerase, EC 5.3.1.9
   D-glucose 6-phosphate <-> D-fructose 6-phosphate  (cytoplasm)
   Genes: Hanpo2_15567
   Evidence: PMID 8435847

3. glutamine-fructose-6-phosphate transaminase, EC 2.6.1.16
   D-fructose 6-phosphate + L-glutamine -> alpha-D-glucosamine 6-phosphate + L-glutamate  (cytoplasm)
   Genes: Hanpo2_84591
   Evidence: PMID 2656689

4. N-acetylglucosamine-6-phosphate synthase, EC 2.3.1.4
   acetyl-CoA + alpha-D-glucosamine 6-phosphate <-> coenzyme A + H+ + N-acetyl-D-glucosamine 6-phosphate  (cytoplasm)
   Genes: Hanpo2_91830
   Evidence: PMID 9867860

5. phosphoacetylglucosamine mutase, EC 5.4.2.3
   N-acetyl-D-glucosamine 6-phosphate <-> N-acetyl-alpha-D-glucosamine 1-phosphate  (cytoplasm)
   Genes: Hanpo2_75900
   Evidence: PMID 8174553

6. UDP-N-acetylglucosamine diphosphorylase, EC 2.7.7.23
   H+ + N-acetyl-alpha-D-glucosamine 1-phosphate + UTP <-> diphosphate + UDP-N-acetyl-alpha-D-glucosamine  (cytoplasm)
   Genes: Hanpo2_6888
   Evidence: PMID 16408321

7. chitin synthase, EC 2.4.1.16
   UDP-N-acetyl-alpha-D-glucosamine -> chitin + H+ + UDP  (cytoplasm)
   Genes: Hanpo2_102999 or Hanpo2_82811 or Hanpo2_83997 or Hanpo2_98575
   Evidence: PMID 16408321

8. chitin deacetylase, EC 3.5.1.41
   chitin [cytoplasm] + H2O [cytoplasm] -> acetate [cytoplasm] + chitosan [cell envelope] + H+ [cytoplasm]
   Genes: Hanpo2_23423

9. phosphoglucosamine mutase, EC 5.4.2.3
   alpha-D-glucosamine 1-phosphate <-> alpha-D-glucosamine 6-phosphate  (cytoplasm)
   Genes: Hanpo2_75900
   Evidence: PMID 8174553

10. mannose-6-phosphate isomerase, EC 5.3.1.8
   D-mannose 6-phosphate <-> D-fructose 6-phosphate  (cytoplasm)
   Genes: Hanpo2_89623

11. hexokinase (D-glucose:ATP), EC 2.7.1.1, 2.7.1.2
   ATP + D-glucose -> ADP + D-glucose 6-phosphate + H+  (cytoplasm)
   Genes: Hanpo2_51058 or Hanpo2_99403
   Evidence: PMID 6394965

12. phosphoglucomutase, EC 5.4.2.2
   D-glucose 6-phosphate <-> D-glucose 1-phosphate  (cytoplasm)
   Genes: Hanpo2_102034
   Evidence: PMID 18042468, 8119301

13. UTP-glucose-1-phosphate uridylyltransferase, EC 2.7.7.9
   D-glucose 1-phosphate + H+ + UTP <-> diphosphate + UDP-D-glucose  (cytoplasm)
   Genes: Hanpo2_17354
   Evidence: PMID 7588797

14. hexokinase (D-mannose:ATP), EC 2.7.1.1
   ATP + D-mannose -> ADP + D-mannose 6-phosphate + H+  (cytoplasm)
   Genes: Hanpo2_51058 or Hanpo2_99403

15. phosphomannomutase, EC 5.4.2.8
   D-mannose 1-phosphate <-> D-mannose 6-phosphate  (cytoplasm)
   Genes: Hanpo2_90468

16. mannose-1-phosphate guanylyltransferase, EC 2.7.7.13
   D-mannose 1-phosphate + GTP + H+ -> diphosphate + GDP-alpha-D-mannose  (cytoplasm)
   Genes: Hanpo2_92206 or OLD_rhto_RHTO0S_05e02982g

17. phosphopentomutase, EC 5.4.2.2, 5.4.2.7
   alpha-D-ribose 1-phosphate(2-) <-> ribose-5-phosphate  (cytoplasm)
   Genes: Hanpo2_102034 or Hanpo2_75847

Genes: Hanpo2_23423, Hanpo2_102999, Hanpo2_82811, Hanpo2_83997, Hanpo2_98575, Hanpo2_15567, Hanpo2_84591, Hanpo2_51058, Hanpo2_99403, Hanpo2_92206, OLD_rhto_RHTO0S_05e02982g, Hanpo2_89623, Hanpo2_91830, Hanpo2_75900, Hanpo2_102034, Hanpo2_90468, Hanpo2_75847, Hanpo2_6888, Hanpo2_17354

Subsystem: Amino sugar and nucleotide sugar metabolism